Category: Primary cilium transition zone
Organism: Homo sapiens
Source: HPA subcellular, additional location

Members (6):
1. BBS2, GPR161, TCTN2, TTC23, UBE2L3, UBE2L5